# Putative NADP-dependent oxidoreductase yncB (yncB, b1449, UniProt P76113)

Organism: Escherichia coli K-12 MG1655
EC: 1.3.1.n3
General function: Involved in oxidoreductase activity

## Reactions
Curcumin + Hydrogen ion + NADPH + curcumin => NADP + Dihydrocurcumin
Dihydrocurcumin + Hydrogen ion + NADPH => Tetrahydrocurcumin + NADP

## Metabolites
curcumin; Dihydrocurcumin; Hydrogen ion; NADP; NADPH; Tetrahydrocurcumin

## Gene Ontology
Function: binding; catalytic activity; cation binding; ion binding; metal ion binding; oxidoreductase activity; transition metal ion binding; zinc ion binding
Process: metabolic process; oxidation reduction

## References
PMID 9097039, PMID 9278503, PMID 16738553